prnpb (ZFIN:ZDB-GENE-041221-2)
GO-CAM causal activity model. Organism: Danio rerio.

Annotated activities:
- prnpb acts causally upstream of or within central nervous system development [PMID 23236467]
- prnpb acts causally upstream of or within regulation of cell-cell adhesion mediated by cadherin [PMID 19278297]
- prnpb acts causally upstream of or within adherens junction maintenance [PMID 26860872]
- prnpb acts causally upstream of or within epiboly involved in gastrulation with mouth forming second [PMID 19278297]
- prnpb acts causally upstream of or within calcium-independent cell-cell adhesion [PMID 19278297]
- prnpb acts causally upstream of or within regulation of protein tyrosine kinase activity [PMID 26860872]
- prnpb acts causally upstream of or within homophilic cell-cell adhesion [PMID 19278297]
Other statements:
- prnpb (located in cell surface) [PMID 16414019]
- prnpb (located in plasma membrane) [PMID 19278297]